RHEA:86127: (9Z)-17-[(6-O-acetyl-beta-D-glucosyl-(1->2)-6-O-acetyl-beta-D-glucosyl)oxy]-octadecenoate-beta-D-glucosyl-(1->2)-beta-D-glucoside = (9Z)-17-[(6-O-acetyl-beta-D-glucosyl-(1->2)-6-O-acetyl-beta-D-glucosyl)oxy]-octadec-9-eno-1,4''-lactone + beta-sophorose

Left side:
- (9Z)-17-[(6-O-acetyl-beta-D-glucosyl-(1->2)-6-O-acetyl-beta-D-glucosyl)oxy]-octadecenoate-beta-D-glucosyl-(1->2)-beta-D-glucoside [17-[(6-O-acetyl-β-D-glucosyl-(1→2)-6-O-acetyl-β-D-glucosyl)oxy]-oleate-β-D-glucosyl-(1→2)-β-D-glucoside]: CHEBI:235378; formula C46H78O25, charge 0; SMILES CC(=O)OC[C@H]1O[C@@H](O[C@H]2[C@H](OC(C)CCCCCC/C=C\CCCCCCCC(=O)O[C@H]3O[C@H](CO)[C@@H](O)[C@H](O)[C@H]3O[C@@H]3O[C@H](CO)[C@@H](O)[C@H](O)[C@H]3O)O[C@H](COC(C)=O)[C@@H](O)[C@@H]2O)[C@H](O)[C@@H](O)[C@@H]1O
Right side:
- (9Z)-17-[(6-O-acetyl-beta-D-glucosyl-(1->2)-6-O-acetyl-beta-D-glucosyl)oxy]-octadec-9-eno-1,4''-lactone [(9Z)-17-[(6-O-acetyl-beta-D-glucosyl-(1→2)-6-O-acetyl-beta-D-glucosyl)oxy]-octadec-9-eno-1,4''-lactone]: CHEBI:144063; formula C34H56O14, charge 0; SMILES CC(=O)OC[C@H]1O[C@H]2OC(C)CCCCCC/C=C\CCCCCCCC(=O)O[C@H]3[C@H](O)[C@@H](O)[C@H](O[C@@H]2[C@@H](O)[C@@H]1O)O[C@@H]3COC(C)=O
- beta-sophorose: CHEBI:167474; formula C12H22O11, charge 0; SMILES OC[C@H]1O[C@@H](O[C@@H]2[C@@H](O)[C@H](O)[C@@H](CO)O[C@H]2O)[C@H](O)[C@@H](O)[C@@H]1O
Reaction SMILES (left to right): CC(=O)OC[C@H]1O[C@@H](O[C@H]2[C@H](OC(C)CCCCCC/C=C\CCCCCCCC(=O)O[C@H]3O[C@H](CO)[C@@H](O)[C@H](O)[C@H]3O[C@@H]3O[C@H](CO)[C@@H](O)[C@H](O)[C@H]3O)O[C@H](COC(C)=O)[C@@H](O)[C@@H]2O)[C@H](O)[C@@H](O)[C@@H]1O>>CC(=O)OC[C@H]1O[C@H]2OC(C)CCCCCC/C=C\CCCCCCCC(=O)O[C@H]3[C@H](O)[C@@H](O)[C@H](O[C@@H]2[C@@H](O)[C@@H]1O)O[C@@H]3COC(C)=O.OC[C@H]1O[C@@H](O[C@@H]2[C@@H](O)[C@H](O)[C@@H](CO)O[C@H]2O)[C@H](O)[C@@H](O)[C@@H]1O
Status: approved, chemically balanced.

Enzymes curated in Swiss-Prot (1 proteins, 1 organisms):
- Starmerella bombicola (Yeast) (Candida bombicola): sble, Sophorolipid transesterase (S5ZJC7; physiological direction left-to-right; experimental; PMID:38937850, PMID:39143561)

Literature: PMID:38937850
